# GNG2
Organism: Homo sapiens
Identifier: P59768
Protein name: Guanine nucleotide-binding protein G(I)/G(S)/G(O) subunit gamma-2

Regulation collected from pathway and interaction resources:
GNB1 (Guanine nucleotide-binding protein G(I)/G(S)/G(T) subunit beta-1) activates GNG2 [DIP, HINT, HPRD, IntAct, Lit-BM-17, SIGNOR, Wang; PMID 18611381, 23739333, 12606627, 12782285, 15782186, 15889144, 16301321, 27050625, 28323425, 28437792, 29466332, 29726815, 29899455, 29925945, 29925951, 30209400, 30213947, 30639101, 30814734, 31073061, 31080070, 31168089, 31243364, 31740855, 31915381, 32004460, 32004463, 32004469, 32004470, 32047270, 32060286, 32076264, 32193322, 32219215, 32296767, 32371397, 32528175, 32610344, 32690941, 32698187, 32724086, 32732395, 32807782, 32811827, 32929279, 33027691, 33038544, 33177239, 33264604, 33408414, 33547286, 33548201, 33571431, 33571432, 33664408, 33762731, 33811074, 33828102, 33858992, 33911284, 33957078, 33961781, 34020960, 34083522, 34135510, 34194039, 34216564, 34230484, 34239069, 34239071, 34260945, 34417468, 34433901, 34453129, 34497422, 34526663, 34545189, 34547628, 34556863, 34711980, 34789874, 34789875, 34878828, 34916631, 34937906, 34937912, 34949837, 35013280, 35027551, 35132089, 35210615, 35241677, 35245122, 35271311, 35324283, 35333651, 35353559, 35365641, 35365755, 35385593, 35412894, 35418677, 35418678, 35418679, 35418682, 35440625, 35446253, 35501348, 35507650, 35537452, 35570218, 35594396, 35606397, 35610220, 35614071, 35637350, 35672283, 35676276, 35687690, 35714614, 35739238, 35767622, 35817871, 35835867, 35851571, 35858343, 35913979, 35940204, 35940205, 35970999, 35977511, 35982227, 36064945, 36087581, 36103815, 36105372, 36108005, 36127364, 36138141, 36171289, 36173843, 36283409, 36302898, 36309016, 36385145, 36396650, 36411392, 36450356, 36450989, 36525977, 36543774, 36563137, 36575163, 36575181, 36588120, 36593162, 36639690, 36690613, 36720854, 36721851, 36724251, 36806352, 36810324, 36823105, 36849514, 36862765, 36881626, 36882417, 36917754, 36921049, 36922494, 36922591, 36973264, 36989299, 37001505, 37038975, 37039481, 37051308, 37081311, 37120430, 37138078, 37148874, 37155313, 37160876, 37160891, 37172014, 37216523, 37221270, 37225986, 37277332, 37285260, 37286793, 37286794, 37292845, 37327704, 37347749, 37433790, 37450587, 37461561, 37478163, 37524305, 37537379, 37563160, 37591889, 37597514, 37673067, 37673901, 37709767, 37733739, 37737235, 37741852, 37743365, 37770763, 37852260, 37863901, 37919470, 37932263, 37935376, 37935377, 37945893, 37952153, 37963465, 37973972, 37991948, 37993467, 38012147, 38012179, 38040762, 38048360, 38052802, 38055679, 38062020, 38065938, 38168118, 38177682, 38182578, 38191689, 38198545, 38215752, 38287117, 38298116, 38306437, 38326620, 38332368, 38335293, 38376112, 38418462, 38428423, 38431681, 38446662, 38480881, 38509098, 38552625, 38589608, 38603770, 38625940, 38630816, 38632411, 38647423, 38720072, 38740791, 38744983, 38753765, 11294873, 8636150, 10339615, 19168127, 19376773, 9789084, 10696571]
GNAS (Neuroendocrine secretory protein 55) activates GNG2 [BioGRID, HINT, Wang; PMID 20133939, 33961781, 34020960]
GNAS (Protein ALEX) activates GNG2 [BioGRID, HINT, Wang; PMID 20133939, 33961781, 34020960]
GNAS (Guanine nucleotide-binding protein G(s) subunit alpha isoforms short) activates GNG2 [BioGRID, HINT, Wang; PMID 20133939, 33961781, 34020960]
GNAS (Guanine nucleotide-binding protein G(s) subunit alpha isoforms XLas) activates GNG2 [BioGRID, HINT, Wang; PMID 20133939, 33961781, 34020960]
BTK (Tyrosine-protein kinase BTK) acts on GNG2 [HPRD, PhosphoPoint; PMID 11698416, 7972043]
SMO (Protein smoothened) activates GNG2 [SIGNOR, Wang; PMID 16885213, 23074268]
GPER1 (G protein-coupled estrogen receptor 1) activates GNG2 [SIGNOR; PMID 10696571]
MYC (Myc proto-oncogene protein) inhibits GNG2 [SPIKE; PMID 17093053]
Signalling regulators without a cited paper, each activates GNG2: AR, CXCL12, CXCR3, CXCR4, ESR2, F2R, F2RL3, FZD3, FZD6, GRK2, LPAR1, PF4, PRKACA, WNT11, WNT4, WNT5A, WNT6 [Wang]
Signalling regulators without a cited paper, each inhibits GNG2: TBXA2R [Wang]
E2F4 (Transcription factor E2F4) regulates transcription of GNG2 [HTRIdb; PMID 17531812]
FOXP3 (Forkhead box protein P3) regulates transcription of GNG2 [HTRIdb; PMID 20554955]
Binding partners, no direction known: GNAI1 [HINT, Wang; PMID 21552208, 22759790, 30213947, 32004460, 33961781, 34545189, 36368306, 36806352, 36810324, 38632411, 38720072]; GNB2 [BioGRID, HINT; PMID 28219978, 16301321, 33961781]; GNB3 [HINT, Lit-BM-17; PMID 16301321, 22940628, 33961781, 10339615, 19168127, 19376773, 9789084]; GNB4 [HINT, HPRD; PMID 12782285, 16301321, 33961781, 8636150]; GNB5 [HINT, HPRD, Lit-BM-17, Wang; PMID 12606627, 16301321, 33961781, 8636150, 10339615, 19376773]

Intercellular roles and location: intracellular, plasma membrane
NetPath pathways: Thyroid-stimulating hormone (TSH)